Data on one enzyme class from the literature (BRENDA) (part 6 of 14)

Substrates and products (continued):
- tert-butyl 3-oxobutyrate + NADPH + H+ -> tert-butyl (S)-3-hydroxybutyrate + NADP+ (product: 99% purity of the S-enantiomer); Sporidiobolus salmonicolor [Zhu 2006c]
- testosterone + NADPH + H+ -> ?; Sus scrofa, Gallus gallus [Oritani 1992, Fukuda 2015]
- trans-4-phenyl-3-buten-2-one + NADPH -> trans-4-phenyl-3-buten-2-ol + NADP+ (also reacts with NADH, produces only R-enatiomer); Rattus norvegicus [Okamoto 1999]
- ubiquinone-1 + NADPH -> ?; Homo sapiens [Wermuth 1981]
- valeraldehyde + NADPH + H+ -> pentan-1-ol + NADP+; Kluyveromyces marxianus [Akita 2015]
- valerophenone + NADPH -> 1-phenylpentan-1-ol + NADP+; Canis lupus familiaris, Sus scrofa [Endo 2007, Imamura 2007]
- valerophenone + NADPH -> 1-phenylpentan-1-ol + NADP+ (native and recombinant enzymes); Sus scrofa [Shimada 2003]
- valerophenone + NADPH -> 1-phenylpentan-1-ol + NADP+ (recombinant enzyme); Sus scrofa [Usami 2003]
- xestospongin A + NADPH + H+ -> ?; Saccharomyces cerevisiae [Ema 2006]

Cofactors:
- no activity with NADH; Kluyveromyces lactis, Cylindrocarpon sclerotigenum, Kluyveromyces marxianus [Yamamoto 2002, Saratani 2003, Akita 2015]
- no cofactor: NADH; Neurospora crassa, Homo sapiens [Richter 2011, Moschini 2015]
- NAD(P)H; Rattus norvegicus, Cricetulus griseus [Okamoto 1999, Miura 2009a]
- NAD(P)H (exhibits coenzyme specificity for NADPH over NADH); Candida parapsilosis [Zhang 2009b]
- NAD(P)H (the wild-type exhibits coenzyme specificity for NADPH over NADH, whereas NADH has stronger inducing ability than NADPH for the S67D/H68D mutant); Candida parapsilosis [Zhang 2008b]
- NAD+; Homo sapiens [Miura 2008]
- NADH; Cavia porcellus, Sus scrofa, Candida parapsilosis [Nakayama 1982, Matsuura 1988, Oritani 1992, Peters 1993, Aggarwal 2018, Sudhakara 2017]
- NADH (42% of the activity with NADPH); Thermotoga maritima [Ma 2013]
- NADH (NADPH is preferred over NADH); Candida parapsilosis [Zhang 2008a]
- NADH (mutant enzyme with inverted cofactor specificity, strictly specific for); Starmerella magnoliae [Morikawa 2005]
- NADH (no activity with NADH); Rattus norvegicus [Iwata 1990]
- NADH (with NADH, about 45% of the activity with NADPH); Homo sapiens [Miura 2008]
- NADP+; Rattus norvegicus, Oryctolagus cuniculus, Sus scrofa, Cavia porcellus, Homo sapiens, Candida parapsilosis, Thermotoga maritima [Okita 1996, Oritani 1992, Usui 1984, Maser 2006b, Zhang 2008a, Gonzalez-Covarrubias 2007, Miura 2008, Ma 2013]
- NADP+ (dependent on); Homo sapiens [Barracco 2020]
- NADPH; Cavia porcellus, Rattus norvegicus, Homo sapiens, Mus musculus, Starmerella magnoliae, Streptomyces coelicolor, Sus scrofa, Cricetulus griseus, Sporidiobolus salmonicolor, Saccharomyces cerevisiae, Neurospora crassa, Pichia kudriavzevii, Thermotoga maritima, Ogataea minuta, Candida parapsilosis [Nakayama 1982, Iwata 1990, Matsuura 1988, Bohren 1987b, Usui 1984, Nakayama 1986, Wada 1998, Wermuth 1986, Teartasin 2004, Doorn 2004, Usami 2003, Terada 2003, Imamura 2005, Oginuma 2005, Maser 2006b, Zhu 2006c, Ema 2006, Gonzalez-Covarrubias 2007, Miura 2009b, Kassner 2008, Bains 2009, Gonzalez-Covarrubias 2008, Richter 2011, Staab 2011, Li 2010]
- NADPH; further papers [Hou 2015, Moschini 2015, Ramsden 2018, Honda 2019, Aggarwal 2018, Sudhakara 2017, Hu 2020]
- NADPH (beta-form, cofactor binding site structure); Drosophila melanogaster [Sgraja 2004]
- NADPH (binding site modeling); Homo sapiens [Lakhman 2005]
- NADPH (catalytically important arginine and lysine residues are located in the enzymes' cofactor binding site and interact with the 2'-phosphate group of the cofactor); Oryctolagus cuniculus [Imamura 2003]
- NADPH (dependent on); Rhodotorula glutinis, Kluyveromyces marxianus, Sus scrofa, Homo sapiens, Sporidiobolus salmonicolor, Thermotoga maritima, Neurospora crassa, [Candida] boidinii, Bacillus subtilis, Bacillus cereus [Kizaki 2005, Cha 2002, Shimada 2003, Takenaka 2005, Slupe 2005, Zhu 2006b, Ma 2013, Richter 2011, Jin 2019, Luo 2019, Qin 2019]
- NADPH (dependent on, no reverse reaction with NADP+ as cofactor); Kluyveromyces lactis, Cylindrocarpon sclerotigenum [Yamamoto 2002, Saratani 2003]
- NADPH (dependent on, structure of the NADPH-binding domain and interaction between the enzyme and NADPH, overview); Sporidiobolus salmonicolor [Kamitori 2005]
- NADPH (exclusive use of NADPH); Kluyveromyces marxianus [Akita 2015]
- NADPH (highly specific for NADPH as cofactor); Scheffersomyces stipitis [Ye 2009b]
- NADPH (preferred over NADH); Candida parapsilosis, Thermotoga maritima [Zhang 2008a, Ma 2013]
- NADPH (pro-4S hydrogen atom of the nicotinamide ring of NADPH is transferred to the substrate); Homo sapiens, Sus scrofa [Wermuth 1981, Oritani 1992]
- NADPH (specific for); Sus scrofa [Aoki 2006]
- NADPH (strict NADPH-dependence); Starmerella magnoliae [Suwa 2012]
- NADPH (wild-type enzyme, strictly specific for); Starmerella magnoliae [Morikawa 2005]
- NADPH (with NADH, about 45% of the activity with NADPH); Homo sapiens [Miura 2008]

Metals and ions:
- enzyme is not affected by Mg2+, Ca2+ and Cu2+ at 1 mM; Rhodotorula glutinis [Kizaki 2005]
- not affected by Li+, Fe3+ and Al3+; Bacillus subtilis [Luo 2019]
- the enzyme activity is metal-ion-independent; Thermotoga maritima [Ma 2013]
- Ag+ (1 mM, 3.2% residual activity); Bacillus sp. (in: Bacteria) [Ni 2011]
- Ca2+ (115.1% activity at 5 mM); [Candida] boidinii [Jin 2019]
- Ca2+ (115.98% activity at 1 mM); Bacillus subtilis [Luo 2019]
- Cu2+ (1 mM, 7.2% residual activity); Bacillus sp. (in: Bacteria) [Ni 2011]
- Cu2+ (114.16% activity at 1 mM); Bacillus subtilis [Luo 2019]
- Fe2+ (108.52% activity at 1 mM); Bacillus subtilis [Luo 2019]
- Fe2+ (14% activation at 1 mM); Rhodotorula glutinis [Kizaki 2005]
- Fe3+ (1 mM, no residual activity); Bacillus sp. (in: Bacteria) [Ni 2011]
- Iron (detected in enzyme by atomic absorption spectroscopy); Homo sapiens [Wermuth 1981]
- K+ (114.4% activity at 5 mM); [Candida] boidinii [Jin 2019]
- KCl (optimal activity is observed in the presence of 500 mM NaCl or KCl); Methanobacterium palustre [Bleicher 1991]
- Magnesium (detected in enzyme by atomic absorption spectroscopy); Homo sapiens [Wermuth 1981]
- Mn2+ (114.16% activity at 1 mM); Bacillus subtilis [Luo 2019]
- Mn2+ (149.2% activity at 5 mM); [Candida] boidinii [Jin 2019]
- Mn2+ (20% activation at 1 mM); Rhodotorula glutinis [Kizaki 2005]
- Na+ (128.4% activity at 5 mM); [Candida] boidinii [Jin 2019]
- NaCl (optimal activity is observed in the presence of 500 mM NaCl or KCl); Methanobacterium palustre [Bleicher 1991]
- Ni2+ (1 mM, 4.8% residual activity); Bacillus sp. (in: Bacteria) [Ni 2011]
- Ni2+ (106.9% activity at 1 mM); Bacillus subtilis [Luo 2019]
- Pb2+ (1 mM, 3.2% residual activity); Bacillus sp. (in: Bacteria) [Ni 2011]
- Zinc; Homo sapiens, Sus scrofa [Schieber 1992]
- Zinc (detected in enzyme by atomic absorption spectroscopy); Homo sapiens [Wermuth 1981]
- Zn2+ (1 mM, 2.4% residual activity); Bacillus sp. (in: Bacteria) [Ni 2011]
- Zn2+ (115.83% activity at 1 mM); Bacillus subtilis [Luo 2019]
- Zn2+ (contains two different Zn atoms viz. catalytic Zn and the structural Zn); Candida parapsilosis [Karanam 2019]
- Zn2+ (the enzyme contains 4-8 mol atoms zinc/mol enzyme); Methanobacterium palustre [Bleicher 1991]

Activators (+):
- CR expression is upregulated in brains suffering from Alzheimers disease; Homo sapiens [Maser 2006a]
- for free cells, activity retention is low in ethanol, butanol and benzyl alcohol; Candida viswanathii [Kansal 2009]
- 2-propanol (increases conversion, giving the conversion of 90% compared to 9% in control at a substrate concentration of 70 mM in 1 h. Operational stability increases at higher temperatures with the addition of 2-propanol in the reaction mixture with good conversion (90%) and enantiomeric excess (more than 99%) at 45°C and 50°C. It may be used as a co-substrate for the bioreduction reaction, which may help in widening its applicability in terms of substrate tolerance, reduced time of conversion, increased conversion rate and thermostability); Candida viswanathii [Kansal 2009]
- anionic detergents (e.g. SDS and sarkosyl stimulate); Sus scrofa [Hara 1992]
- EDTA (activtion to 112% activity); Thermotoga maritima [Ma 2013]
- EDTA (up to 112% of initial activity); Thermotoga maritima [Ma 2013]
- fatty acids (with carbon chain length greater than nine at pH 7.0 activate, e.g. arachidonic acid); Sus scrofa [Hara 1992]
- hexane (activity retention is highest in the presence of hexane, reaction shows maximum conversion and enantiomeric excess of 96 and more than 99%, respectively in 15%, v/v hexane with 2-propanol as the cosubstrate); Candida viswanathii [Kansal 2009]

Inhibitors (-):
- adrenochrome is a poor inhibitor; Sus scrofa [Oginuma 2005]
- no inhibition by 5 mM 2,2'-dipyridyl, EDTA does not inhibit up to 5 mM; Methanobacterium palustre [Bleicher 1991]
- no inhibition by EDTA and crotonic acid; Kluyveromyces lactis [Yamamoto 2002]
- no inhibition by NADP+; Homo sapiens [Doorn 2004]
- no inhibition by diphenylhydantoin, N-ethylmaleimide, p-chloromercuribenzoate, PMSF, Mg2+, and Zn2+; Cylindrocarpon sclerotigenum [Saratani 2003]
- not affected by EDTA and 1,10-phenanthroline at 1 mM; Rhodotorula glutinis [Kizaki 2005]
- not inhibited by EDTA; Bacillus subtilis [Luo 2019]
- not inhibitory: up to 1.0 mM Zn2+, Mg2+, Mn2+, Fe2+, or EDTA; Gluconobacter oxydans [Schweiger 2010]
- protective effects of cofactor derivatives against inactivation by phenylglyoxal and 2,3,4-trinitrobenzenesulfonate sodium, overview; Oryctolagus cuniculus [Imamura 2003]
- the inhibitory potencies of alkyl 4-pyridyl ketones increases with an increase in the number up to five carbon atoms in the alkyl group, and 4-hexanoylpyridine is the most potent inhibitor of the enzyme activity. The inhibitory potencies of 4-heptanoylpyridine and 4-octanoylpyridine are lower than that of 4-hexanoylpyridine; Sus scrofa [Shimada 2014]
- the nonionic surfactants Tween 80 and Triton X-100 have only weak impacts on the enzyme activity; Thermotoga maritima [Ma 2013]
- (2E)-1-(2,4-dihydroxyphenyl)-3-(2',4',6-trihydroxy-5'-[(2E)-3-(4-hydroxyphenyl)prop-2-enoyl]biphenyl-3-yl)prop-2-en-1-one; Homo sapiens [Carlquist 2008]
- 1,10-phenanthroline; Candida parapsilosis [Peters 1993]
- 1,10-phenanthroline (5 mM, 17% inhibition); Methanobacterium palustre [Bleicher 1991]
- 14,16-dihydroxy-3,8-dimethyl-3,4,5,6,9,10-hexahydro-1H-2-benzoxacyclotetradecine-1,7(8H)-dione (zearalenone analogue); Homo sapiens [Zimmermann 2009]
- 18beta-glycyrrhetinic acid (inhibits the reduction of bupropion in liver microsomes); Homo sapiens [Molnari 2012]
- 2,3,4-trinitrobenzenesulfonate sodium (acts on a catalytic lysine located at the cofactor binding site, rapid inactivation of the liver enzyme, kinetics, NADP+, 2'-AMP, 2',5'-ADP, and 2'-phospho-5'-ADP-ribose partly protect, but 4-acetylpyridine, 5'-AMP, 5'-ADP, NMN and NAD+ do not); Oryctolagus cuniculus [Imamura 2003]
- 2,3-Butanedione (irreversible inactivation); Homo sapiens [Bohren 1987a]
- 2,4-dinitrophenol; Candida macedoniensis [Kataoka 1992]
- 2,4-dinitrophenol (19% inhibition at 0.1 mM); Cylindrocarpon sclerotigenum [Saratani 2003]
- 2,4-dinitrophenol (complete inhibition at 1 mM); Rhodotorula glutinis [Kizaki 2005]
- 2,4-Dinitrophenylhydrazine (1mM, 0.9% residual activity); Pichia kudriavzevii [Li 2010]
- 2-mercaptoethanol; Mus musculus [Nakayama 1986]
- 2-mercaptoethanol (1 mM, 20.3% residual activity); Scheffersomyces stipitis [Ye 2009b]
- 2-mercaptoethanol (17% reduced activity; 87% residual activity); Thermotoga maritima [Ma 2013]
- 2-nitrobenzoate (1mM, 8.6% residual activity); Pichia kudriavzevii [Li 2010]
- 21-Hydroxy-5alpha-pregnane-3,20-dione; Cavia porcellus [Usui 1984]
- 3',4',7-tris[O-(2-hydroxyethyl)]rutin; Homo sapiens [Gonzalez-Covarrubias 2008]
- 3,3-Tetramethyleneglutaric acid (enzyme form CR2 inhibited, CR1 slightly); Cavia porcellus [Usui 1984]
- 3-(2-(2,4-dihydroxyphenyl)-1-[hydroxy(4-hydroxyphenyl)methyl]-2-oxoethyl)-5,7-dihydroxy-2-(4-hydroxyphenyl)-4H-chromen-4-one; Homo sapiens [Carlquist 2008]
- 3-[2,3-dihydroxy-4-methoxy-5-(3-methylbut-2-en-1-yl)phenyl]-5,7-dihydroxy-4H-chromen-4-one; Homo sapiens [Carlquist 2008]
- 3-[2-(2,4-dihydroxyphenyl)-1-(4-hydroxybenzyl)-2-oxoethyl]-5,7-dihydroxy-2-(4-hydroxyphenyl)-4H-chromen-4-one; Homo sapiens [Carlquist 2008]
- 4-amino-1-tert-butyl-3-(2-hydroxyphenyl)pyrazolo[3,4-d]pyrimidine; Homo sapiens [Kassner 2008]
- 4-hexanoylpyridine (competitive); Sus scrofa [Shimada 2014]
- 4-hydroxymercuribenzoate (0.025 mM, complete inhibition); Methanobacterium palustre [Bleicher 1991]
- 4-Methylpyrazole (2 mM, 17% inhibition); Methanobacterium palustre [Bleicher 1991]
- 4-Oxo-4H-benzopyran-2-carboxylic acid; Homo sapiens [Wermuth 1981]
- 4-oxonon-2-enal (the substrate is also a mechanism-based inhibitor of the enzyme resulting in 50% inactivation of the enzyme-NADPH complex, presence of cofactor is required for inhibition); Homo sapiens [Doorn 2004]
- 5,5 dithiobis(2-nitrobenzoate); Candida parapsilosis [Peters 1993]
- 5beta-androstane-3alpha,17beta-diol; Cavia porcellus [Usui 1984]
- 5beta-cholanoic acid; Canis lupus familiaris [Endo 2007]
- 5beta-pregnane-3,20-dione; Cavia porcellus [Usui 1984]
- 7-hydroxyethylrutoside; Homo sapiens [Kandeel 2019]
- 7-monohydroxyethylrutoside (inhibits the activity of CBR1 V88 and CBR1 I88 in a concentration-dependent manner. It acts as a competitive CBR1 inhibitor when using daunorubicin as a substrate and acts as an uncompetitive CBR1 inhibitor for the small quinone substrate menadione. It inhibits the binding of NADPH in an uncompetitive manner for both substrates); Homo sapiens [Gonzalez-Covarrubias 2008]
- 7-O-beta-D-glucopyranos2-ulosyl-quercetin; Homo sapiens [Carlquist 2008]
- 9,10-phenanthroline (strong inhibition); Sus scrofa [Oginuma 2005]
- acetonitrile (37.7% residual activity at 5% (v/v)); [Candida] boidinii [Jin 2019]
- Acetylsalicylate (IC50 for the 3 isozymes CHCR1-3, overview); Cricetulus griseus [Terada 2003]
- Ag+ (1mM, 18% residual activity); Pichia kudriavzevii [Li 2010]
- Ag+ (complete inhibition at 1 mM); Rhodotorula glutinis [Kizaki 2005]
- AgNO3; Candida parapsilosis [Peters 1993]
- AgNO3 (enzyme form CR1 inhibited, CR2 not); Cavia porcellus [Usui 1984]
- Ammonium molybdate (enzyme form CR1 inhibited, CR2 not); Cavia porcellus [Usui 1984]
- androsterone (CR2 inhibited, CR1 not); Cavia porcellus [Usui 1984]
- ascorbic acid (1mM, 14% residual activity); Pichia kudriavzevii [Li 2010]
- Ba2+ (92.24% residual activity at 1 mM); Bacillus subtilis [Luo 2019]
- Barbital; Gallus gallus [Nishinaka 1993]
- Barbital (18% inhibition at 1 mM); Kluyveromyces lactis, Homo sapiens [Yamamoto 2002, Kandeel 2019]
- Benzamide; Cavia porcellus, Sus scrofa [Matsuura 1988, Oritani 1992]
- Biochanin A; Homo sapiens [Zimmermann 2009, Kandeel 2019]
- bromosulfophthalein; Canis lupus familiaris [Endo 2007]
- butyrophenone (inhibitory potency in decreasing order: hexanophenone, valerophenone, heptanophenone, butyrophenone, propiophenone); Sus scrofa [Imamura 2007]
- Ca2+ (80.2% residual activity in the presence of Ca2+); Bacillus cereus [Qin 2019]
- Cd2+; Candida macedoniensis [Kataoka 1992]
- Cd2+ (16% inhibition at 1 mM); Cylindrocarpon sclerotigenum [Saratani 2003]
- chlorogenic acid; Homo sapiens [Wermuth 1981]
- chlorpromazine; Homo sapiens, Rattus norvegicus, Cavia porcellus [Wermuth 1981, Iwata 1990, Usui 1984]
- chrysin; Homo sapiens [Zimmermann 2009]
- cibacron (IC50 for the 3 isozymes CHCR1-3, overview); Cricetulus griseus [Terada 2003]
- Cibacron blue; Cavia porcellus, Oryctolagus cuniculus [Matsuura 1988, Imamura 1999]
- Cibacron blue (3G-A); Homo sapiens [Wermuth 1981]
- citrate (1mM, 48.3% residual activity); Pichia kudriavzevii [Li 2010]
- Co2+; Candida macedoniensis, Candida parapsilosis [Kataoka 1992, Karanam 2019]
- Co2+ (70.7% residual activity in the presence of Co2+); Bacillus cereus [Qin 2019]
- coumarin; Gallus gallus [Nishinaka 1993]
- Cu2+; Candida macedoniensis, Candida parapsilosis [Kataoka 1992, Peters 1993]
- Cu2+ (1mM, 32% residual activity); Pichia kudriavzevii [Li 2010]
- Cu2+ (46% inhibition at 1 mM); Cylindrocarpon sclerotigenum [Saratani 2003]
- Cu2+ (7.2 % residual activity at 5 mM); [Candida] boidinii [Jin 2019]
- Cu2+ (complete inhibition at 1 mM); Kluyveromyces lactis [Yamamoto 2002]
- Cu2+ (strong inhibition); Candida parapsilosis [Karanam 2019]
- Cu2+ (the enzyme activity is affected by Cu2+); Candida parapsilosis [Sudhakara 2017]
- CuCl2 (only enzyme forms CR2, CR3); Gallus gallus [Nishinaka 1993]
- CuSO4; Rattus norvegicus [Iwata 1990]
- D-catechin; Homo sapiens [Wermuth 1981]
- daidzein (71% residual activity at 0.05 mM); Homo sapiens [Moschini 2017]
- daidzin (74% residual activity at 0.05 mM); Homo sapiens [Moschini 2017]
- Dehydrolithocholic acid; Canis lupus familiaris [Endo 2007]
- dicoumarol; Homo sapiens, Rattus norvegicus, Candida macedoniensis [Wermuth 1981, Iwata 1990, Kataoka 1992]
- dicoumarol (42% inhibition at 0.3 mM); Cylindrocarpon sclerotigenum [Saratani 2003]
- dicoumarol (enzyme form CR2 inhibited, CR1 not); Cavia porcellus [Usui 1984]
- diethyldicarbonate (1mM, 32.8% residual activity); Pichia kudriavzevii [Li 2010]
- dimethyl sulfoxide (32.6% residual activity at 5% (v/v)); [Candida] boidinii [Jin 2019]
- Diphenylhydantoin (68% inhibition at 0.5 mM); Rhodotorula glutinis [Kizaki 2005]

Enzyme: EC 1.1.1.184: carbonyl reductase (NADPH).

References:
[Okita 1996] Okita, R.T.; Okita, J.R. Prostaglandin-metabolizing enzymes during pregnancy: characterization of NAD+-dependent prostaglandin dehydrogenase, carbonyl reductase, and cytochrome P450-dependent prostaglandin omega-hydroxylase (1996), CRC Crit. Rev. Biochem., 31, 101-126.
[Wermuth 1981] Wermuth, B. Purification and properties of an NADPH-dependent carbonyl reductase from human brain. Relationship to prostaglandin 9-ketoreductase and xenobiotic ketone reductase (1981), J. Biol. Chem., 256, 1206-1213.
[Nakayama 1982] Nakayama, T.; Hara, A.; Sawada, H. Purification and characterization of a novel pyrazole-sensitive carbonyl reductase in guinea pig lung (1982), Arch. Biochem. Biophys., 217, 564-573.
[Bohren 1987a] Bohren, K.M.; von Wartburg, J.P.; Wermuth, B. Inactivation of carbonyl reductase from human brain by phenylglyoxal and 2,3-butanedione: a comparison with aldehyde reductase and aldose reductase (1987), Biochim. Biophys. Acta, 916, 185-192.
[Iwata 1990] Iwata, N.; Inazu, N.; Takeo, S.; Satoh, T. Carbonyl reductases from rat testis and vas deferens. Purification, properties and localization (1990), Eur. J. Biochem., 193, 75-81.
[Matsuura 1988] Matsuura, K.; Nakayama, T.; Nakagawa, M.; Hara, A.; Sawada, H. Kinetic mechanism of pulmonary carbonyl reductase (1988), Biochem. J., 252, 17-22.
[Bohren 1987b] Bohren, K.M.; von Wartburg, J.P.; Wermuth, B. Kinetics of carbonyl reductase from human brain (1987), Biochem. J., 244, 165-171.
[Oritani 1992] Oritani, H.; Deyashiki, Y.; Nakayama, T.; Hara, A.; Sawada, H.; Matsuura, K.; Bunai, Y.; Ohya, I. Purification and characterization of pig lung carbonyl reductase (1992), Arch. Biochem. Biophys., 292, 539-547.
[Hara 1992] Hara, A.; Oritani, H.; Deyashiki, Y.; Nakayama, T.; Sawada, H. Activation of carbonyl reductase from pig lung by fatty acids (1992), Arch. Biochem. Biophys., 292, 548-554.
[Usui 1984] Usui, S.; Hara, A.; Nakayama, T.; Sawada, H. Purification and characterization of two forms of microsomal carbonyl reductase in guinea pig liver (1984), Biochem. J., 223, 697-705.
[Nakayama 1986] Nakayama, T.; Yashiro, K.; Inoue, Y.; Matsuura, K.; Ichikawa, H.; Hara, A.; Sawada, H. Characterization of pulmonary carbonyl reductase of mouse and guinea pig (1986), Biochim. Biophys. Acta, 882, 220-227.
[Nishinaka 1993] Nishinaka, T.; Kinoshita, Y.; Terada, N.; Terada, T.; Mizoguchi, T.; Nishihara, T. Characterization of multiple forms of carbonyl reductase from chicken liver (1993), Enzyme, 46, 221-228.
[Kataoka 1992] Kataoka, M.; Doi, Y.; Sim, T.S.; Shimizu, S.; Yamada, H. A novel NADPH-dependent carbonyl reductase of Candida macedoniensis: purification and characterization (1992), Arch. Biochem. Biophys., 294, 469-474.
[Imamura 1999] Imamura, Y.; Migita, T.; Otagiri, M.; Choshi, T.; Hibino, S. Purification and catalytic properties of a tetrameric carbonyl reductase from rabbit heart (1999), J. Biochem., 125, 41-47.
[Peters 1993] Peters, J.; Minuth, T.; Kula, M.R. A novel NADH-dependent carbonyl reductase with an extremely broad substrate range from Candida parapsilosis: purification and characterization (1993), Enzyme Microb. Technol., 15, 950-958.
[Okamoto 1999] Okamoto, Y.; Kitamura, S.; Takeshita, M.; Ohta, S. Microsomal carbonyl reductase responsible for reduction of 4-phenyl-3-buten-2-one in rats (1999), IUBMB Life, 48, 543-547.
[Wada 1998] Wada, M.; Kataoka, M.; Kawabata, H.; Yasohara, Y.; Kizaki, N.; Hasegawa, J.; Shimizu, S. Purification and characterization of NADPH-dependent carbonyl reductase, involved in stereoselective reduction of ethyl 4-chloro-3-oxobutanoate, from Candida magnoliae (1998), Biosci. Biotechnol. Biochem., 62, 280-285.
[Schieber 1992] Schieber, A.; Frank, R.W.; Ghisla, S. Purification and properties of prostaglandin 9-ketoreductase from pig and human kidney. Identity with human carbonyl reductase (1992), Eur. J. Biochem., 206, 491-502.
[Wermuth 1986] Wermuth, B.; Platts, K.L.; Seidel, A.; Oesch, F. Carbonyl reductase provides the enzymatic basis of quinone detoxication in man (1986), Biochem. Pharmacol., 35, 1277-1282.
[Teartasin 2004] Teartasin, W.; Limpkin, C.; Glod, F.; Spencer, J.; Cox, R.J.; Simpson, T.J.; Crosby, J.; Crump, M.P.; Hadfield, A.T. Expression, purification and preliminary x-ray diffraction analysis of a ketoreductase from a type II polyketide synthase (2004), Acta Crystallogr. Sect. D, D60, 1137-1138.
[Doorn 2004] Doorn, J.A.; Maser, E.; Blum, A.; Claffey, D.J.; Petersen, D.R. Human carbonyl reductase catalyzes reduction of 4-oxonon-2-enal (2004), Biochemistry, 43, 13106-13114.
[Yamamoto 2002] Yamamoto, H.; Kimoto, N.; Matsuyama, A.; Kobayashi, Y. Purification and properties of a carbonyl reductase useful for production of ethyl (S)-4-chloro-3-hydroxybutanoate from Kluyveromyces lactis (2002), Biosci. Biotechnol. Biochem., 66, 1775-1778.
[Saratani 2003] Saratani, Y.; Uheda, E.; Yamamoto, H.; Nishimura, A.; Yoshizako, F. Purification and properties of a carbonyl reductase involved in stereoselective reduction of ethyl 4-chloro-3-oxobutanoate from Cylindrocarpon sclerotigenum IFO 31855 (2003), Biosci. Biotechnol. Biochem., 67, 1417-1420.
[Kizaki 2005] Kizaki, N.; Sawa, I.; Yano, M.; Yasohara, Y.; Hasegawa, J. Purification and characterization of a yeast carbonyl reductase for synthesis of optically active (R)-styrene oxide derivatives (2005), Biosci. Biotechnol. Biochem., 69, 79-86.
[Cha 2002] Cha, J.H.; Pae, A.N.; Choi, K.I.; Cho, Y.S.; Kim, W.H.; Han, Y.S.; Yun, H.C.; Lee, J.; Koh, H.Y.; Lee, E. Stereochemical control in diastereoselective reduction of alpha-substituted-beta-ketoesters using a reductase purified from Kluyveromyces marxianus (2002), Biotechnol. Lett., 24, 1695-1698.
[Usami 2003] Usami, N.; Ishikura, S.; Abe, H.; Nagano, M.; Uebuchi, M.; Kuniyasu, A.; Otagiri, M.; Nakayama, H.; Imamura, Y.; Hara, A. Cloning, expression and tissue distribution of a tetrameric form of pig carbonyl reductase (2003), Chem. Biol. Interact., 143-144, 353-361.
[Terada 2003] Terada, T.; Sugihara, Y.; Nakamura, K.; Mizobuchi, H.; Maeda, M. Further characterization of chinese hamster carbonyl reductases (CHCRs) (2003), Chem. Biol. Interact., 143-144, 373-381.
[Imamura 2003] Imamura, Y.; Koga, T.; Shimada, H.; Otagiri, M. Inactivation of rabbit liver carbonyl reductase by phenylglyoxal and 2,3,4-trinitrobenzenesulfonate sodium (2003), J. Enzyme Inhib. Med. Chem., 18, 35-39.
[Sgraja 2004] Sgraja, T.; Ulschmid, J.; Becker, K.; Schneuwly, S.; Klebe, G.; Reuter, K.; Heine, A. Structural insights into the neuroprotective-acting carbonyl reductase Sniffer of Drosophila melanogaster (2004), J. Mol. Biol., 342, 1613-1624.
[Shimada 2003] Shimada, H.; Fujiki, S.; Oginuma, M.; Asakawa, M.; Okawara, T.; Kato, K.; Yamamura, S.; Akita, H.; Hara, A.; Imamura, Y. Stereoselective reduction of 4-benzoylpyridine by recombinant pig heart carbonyl reductase (2003), J. Mol. Catal. B, 23, 29-35.
[Aoki 2006] Aoki, K.; Tanaka, N.; Ishikura, S.; Araki, N.; Imamura, Y.; Hara, A.; Nakamura, K.T. Crystallization and preliminary X-ray crystallographic studies of pig heart carbonyl reductase (2006), Acta Crystallogr. Sect. F, 62, 1037-1040.
[Maser 2006a] Maser, E. Neuroprotective role for carbonyl reductase? (2006), Biochem. Biophys. Res. Commun., 340, 1019-1022.
[Imamura 2005] Imamura, Y.; Shimada, H. Differential pharmacokinetics of acetohexamide in male Wistar-Imamichi and Sprague-Dawley rats: role of microsomal carbonyl reductase (2005), Biol. Pharm. Bull., 28, 185-187.
[Morikawa 2005] Morikawa, S.; Nakai, T.; Yasohara, Y.; Nanba, H.; Kizaki, N.; Hasegawa, J. Highly active mutants of carbonyl reductase S1 with inverted coenzyme specificity and production of optically active alcohols (2005), Biosci. Biotechnol. Biochem., 69, 544-552.
[Takenaka 2005] Takenaka, K.; Ogawa, E.; Oyanagi, H.; Wada, H.; Tanaka, F. Carbonyl reductase expression and its clinical significance in non-small-cell lung cancer (2005), Cancer Epidemiol. Biomarkers Prev., 14, 1972-1975.
[Slupe 2005] Slupe, A.; Williams, B.; Larson, C.; Lee, L.M.; Primbs, T.; Bruesch, A.J.; Bjorklund, C.; Warner, D.L.; Peloquin, J.; Shadle, S.E.; Gambliel, H.A.; Cusack, B.J.; Olson, R.D.; Charlier, H.A. Reduction of 13-deoxydoxorubicin and daunorubicinol anthraquinones by human carbonyl reductase (2005), Cardiovasc. Toxicol., 5, 365-376.
[Oginuma 2005] Oginuma, M.; Shimada, H.; Imamura, Y. Involvement of carbonyl reductase in superoxide formation through redox cycling of adrenochrome and 9,10-phenanthrenequinone in pig heart (2005), Chem. Biol. Interact., 155, 148-154.
[Lakhman 2005] Lakhman, S.S.; Ghosh, D.; Blanco, J.G. Functional significance of a natural allelic variant of human carbonyl reductase 3 (CBR3) (2005), Drug Metab. Dispos., 33, 254-257.
[Kamitori 2005] Kamitori, S.; Iguchi, A.; Ohtaki, A.; Yamada, M.; Kita, K. X-ray structures of NADPH-dependent carbonyl reductase from Sporobolomyces salmonicolor provide insights into stereoselective reductions of carbonyl compounds (2005), J. Mol. Biol., 352, 551-558.
[Zhu 2006b] Zhu, D.; Hua, L. Enantioselective enzymatic reductions of sterically bulky aryl alkyl ketones catalyzed by a NADPH-dependent carbonyl reductase (2006), J. Org. Chem., 71, 9484-9486.
[Maser 2006b] Maser, E.; Wsol, V.; Martin, H.J. 11beta-Hydroxysteroid dehydrogenase type 1: purification from human liver and characterization as carbonyl reductase of xenobiotics (2006), Mol. Cell. Endocrinol., 248, 34-37.
[Zhu 2006c] Zhu, D.; Yang, Y.; Buynak, J.D.; Hua, L. Stereoselective ketone reduction by a carbonyl reductase from Sporobolomyces salmonicolor. Substrate specificity, enantioselectivity and enzyme-substrate docking studies (2006), Org. Biomol. Chem., 4, 2690-2695.
[Ema 2006] Ema, T.; Yagasaki, H.; Okita, N.; Takeda, M.; Sakai, T. Asymmetric reduction of ketones using recombinant E. coli cells that produce a versatile carbonyl reductase with high enantioselectivity and broad substrate specificity (2006), Tetrahedron, 62, 6143-6149.
[Zhang 2008a] Zhang, R.; Xu, Y.; Sun, Y.; Nie, Y.; Mu, X.; Li, X.; Zhang, X.C.; Rao, Z. Crystallization and preliminary X-ray crystallographic analysis of a carbonyl reductase from Candida parapsilosis (2008), Acta Crystallogr. Sect. F, 64, 252-254.
[Endo 2007] Endo, S.; Matsunaga, T.; Nagano, M.; Abe, H.; Ishikura, S.; Imamura, Y.; Hara, A. Characterization of an oligomeric carbonyl reductase of dog liver: its identity with peroxisomal tetrameric carbonyl reductase (2007), Biol. Pharm. Bull., 30, 1787-1791.
[Carlquist 2008] Carlquist, M.; Frejd, T.; Gorwa-Grauslund, M.F. Flavonoids as inhibitors of human carbonyl reductase 1 (2008), Chem. Biol. Interact., 174, 98-108.
[Gonzalez-Covarrubias 2007] Gonzalez-Covarrubias, V.; Ghosh, D.; Lakhman, S.S.; Pendyala, L.; Blanco, J.G. A functional genetic polymorphism on human carbonyl reductase 1 (CBR1 V88I) impacts on catalytic activity and NADPH binding affinity (2007), Drug Metab. Dispos., 35, 973-980.
[Imamura 2007] Imamura, Y.; Narumi, R.; Shimada, H. Inhibition of carbonyl reductase activity in pig heart by alkyl phenyl ketones (2007), J. Enzyme Inhib. Med. Chem., 22, 105-109.
[Miura 2008] Miura, T.; Nishinaka, T.; Terada, T. Different functions between human monomeric carbonyl reductase 3 and carbonyl reductase 1 (2008), Mol. Cell. Biochem., 315, 113-121.
[Zhang 2009b] Zhang, R.; Xu, Y.; Sun, Y.; Zhang, W.; Xiao, R. Ser67Asp and His68Asp substitutions in candida parapsilosis carbonyl reductase alter the coenzyme specificity and enantioselectivity of ketone reduction (2009), Appl. Environ. Microbiol., 75, 2176-2183.
[Kansal 2009] Kansal, H.; Banerjee, U.C. Enhancing the biocatalytic potential of carbonyl reductase of Candida viswanathii using aqueous-organic solvent system (2009), Biores. Technol., 100, 1041-1047.
[Miura 2009a] Miura, T.; Nishinaka, T.; Takama, M.; Murakami, M.; Terada, T. Chinese hamster monomeric carbonyl reductases of the short-chain dehydrogenase/reductase superfamily (2009), Chem. Biol. Interact., 178, 110-116.
[Miura 2009b] Miura, T.; Itoh, Y.; Takada, M.; Tsutsui, H.; Yukimura, T.; Nishinaka, T.; Terada, T. Investigation of the role of the amino acid residue at position 230 for catalysis in monomeric carbonyl reductase 3 (2009), Chem. Biol. Interact., 178, 211-214.
[Kassner 2008] Kassner, N.; Huse, K.; Martin, H.J.; Goedtel-Armbrust, U.; Metzger, A.; Meineke, I.; Brockmoeller, J.; Klein, K.; Zanger, U.M.; Maser, E.; Wojnowski, L. Carbonyl reductase 1 is a predominant doxorubicin reductase in the human liver (2008), Drug Metab. Dispos., 36, 2113-2120.
[Bains 2009] Bains, O.S.; Karkling, M.J.; Grigliatti, T.A.; Reid, R.E.; Riggs, K.W. Two nonsynonymous single nucleotide polymorphisms of human carbonyl reductase 1 demonstrate reduced in vitro metabolism of daunorubicin and doxorubicin (2009), Drug Metab. Dispos., 37, 1107-1114.
[Gonzalez-Covarrubias 2008] Gonzalez-Covarrubias, V.; Kalabus, J.L.; Blanco, J.G. Inhibition of polymorphic human carbonyl reductase 1 (CBR1) by the cardioprotectant flavonoid 7-monohydroxyethyl rutoside (monoHER) (2008), Pharm. Res., 25, 1730-1734.
[Zhang 2008b] Zhang, R.; Zhu, G.; Zhang, W.; Cao, S.; Ou, X.; Li, X.; Bartlam, M.; Xu, Y.; Zhang, X.C.; Rao, Z. Crystal structure of a carbonyl reductase from Candida parapsilosis with anti-Prelog stereospecificity (2008), Protein Sci., 17, 1412-1423.
[Zimmermann 2009] Zimmermann, T.; Niesen, F.; Pilka, E.; Knapp, S.; Oppermann, U.; Maier, M. Discovery of a potent and selective inhibitor for human carbonyl reductase 1 from propionate scanning applied to the macrolide zearalenone (2009), Bioorg. Med. Chem., 17, 530-536.
[Ye 2009b] Ye, Q.; Yan, M.; Yao, Z.; Xu, L.; Cao, H.; Li, Z.; Chen, Y.; Li, S.; Bai, J.; Xiong, J.; Ying, H.; Ouyang, P. A new member of the short-chain dehydrogenases/reductases superfamily: purification, characterization and substrate specificity of a recombinant carbonyl reductase from Pichia stipitis (2009), Biores. Technol., 100, 6022-6027.
[Suwa 2012] Suwa, Y.; Ohtsuka, J.; Miyakawa, T.; Imai, F.L.; Okai, M.; Sawano, Y.; Yasohara, Y.; Kataoka, M.; Shimizu, S.; Tanokura, M. Expression, purification, crystallization and preliminary X-ray analysis of carbonyl reductase S1 from Candida magnoliae (2012), Acta Crystallogr. Sect. F, 68, 540-542.
[Ma 2013] Ma, Y.H.; Lv, D.Q.; Zhou, S.; Lai, D.Y.; Chen, Z.M. Characterization of an aldo-keto reductase from Thermotoga maritima with high thermostability and a broad substrate spectrum (2013), Biotechnol. Lett., 35, 757-762.
[Richter 2011] Richter, N.; Hummel, W. Biochemical characterisation of a NADPH-dependent carbonyl reductase from Neurospora crassa reducing alpha- and beta-keto esters (2011), Enzyme Microb. Technol., 48, 472-479.
[Schweiger 2010] Schweiger, P.; Gross, H.; Deppenmeier, U. Characterization of two aldo-keto reductases from Gluconobacter oxydans 621H capable of regio- and stereoselective alpha-ketocarbonyl reduction (2010), Appl. Microbiol. Biotechnol., 87, 1415-1426.
[Ni 2011] Ni, Y.; Li, C.X.; Ma, H.M.; Zhang, J.; Xu, J.H. Biocatalytic properties of a recombinant aldo-keto reductase with broad substrate spectrum and excellent stereoselectivity (2011), Appl. Microbiol. Biotechnol., 89, 1111-1118.
[Staab 2011] Staab, C.A.; Hartmanova, T.; El-Hawari, Y.; Ebert, B.; Kisiela, M.; Wsol, V.; Martin, H.J.; Maser, E. Studies on reduction of S-nitrosoglutathione by human carbonyl reductases 1 and 3 (2011), Chem. Biol. Interact., 191, 95-103.
[Bleicher 1991] Bleicher, K.; Winter, J. Purification and properties of F420- and NADP(+)-dependent alcohol dehydrogenases of Methanogenium liminatans and Methanobacterium palustre, specific for secondary alcohols (1991), Eur. J. Biochem., 200, 43-51.
[Li 2010] Li, N.; Ni, Y.; Sun, Z. Purification and characterization of carbonyl reductase from Candida krusei SW 2026 involved in enantioselective reduction of ethyl 2-oxo-4-phenylbutyrate (2010), J. Mol. Catal. B, 66, 190-197.
[Molnari 2012] Molnari, J.; Myers, A. Carbonyl reduction of bupropion in human liver (2012), Xenobiotica, 42, 550-561.
[Hou 2015] Hou, H.; Li, R.; Wang, X.; Yuan, Z.; Liu, X.; Chen, Z.; Xu, X. Crystallographic analysis of a novel aldo-keto reductase from Thermotoga maritima in complex with NADP+ (2015), Acta Crystallogr. Sect. F, 71, 847-855.
[Fukuda 2015] Fukuda, Y.; Sone, T.; Sakuraba, H.; Araki, T.; Ohshima, T.; Shibata, T.; Yoneda, K. A novel NAD(P)H-dependent carbonyl reductase specifically expressed in the thyroidectomized chicken fatty liver: catalytic properties and crystal structure (2015), FEBS J., 282, 3918-3928.
[Akita 2015] Akita, H.; Watanabe, M.; Suzuki, T.; Nakashima, N.; Hoshino, T. Molecular cloning and characterization of two YGL039w genes encoding broad specificity NADPH-dependent aldehyde reductases from Kluyveromyces marxianus strain DMB1 (2015), FEMS Microbiol. Lett., 362, pii: fnv116.
[Moschini 2015] Moschini, R.; Peroni, E.; Rotondo, R.; Renzone, G.; Melck, D.; Cappiello, M.; Srebot, M.; Napolitano, E.; Motta, A.; Scaloni, A.; Mura, U.; Del-Corso, A. NADP(+)-dependent dehydrogenase activity of carbonyl reductase on glutathionylhydroxynonanal as a new pathway for hydroxynonenal detoxification (2015), Free Radic. Biol. Med., 83, 66-76.
[Shimada 2014] Shimada, H.; Tanigawa, T.; Matayoshi, K.; Katakura, K.; Babazono, K.; Takayama, H.; Murahashi, T.; Akita, H.; Higuchi, T.; Eto, M.; Imamura, Y. Comparative inhibition of tetrameric carbonyl reductase activity in pig heart cytosol by alkyl 4-pyridyl ketones (2014), J. Enzyme Inhib. Med. Chem., 29, 397-400.
[Jin 2019] Jin, Q.; Wu, Z.; Dou, Y.; Yang, Y.; Xia, J.; Jin, Z. A novel carbonyl reductase with anti-Prelog stereospecificity for the production of t-butyl 6-cyano-(3R,5R)-dihydroxyhexanoate (2019), 3 Biotech, 9, 194 .
[Barracco 2020] Barracco, V.; Moschini, R.; Renzone, G.; Cappiello, M.; Balestri, F.; Scaloni, A.; Mura, U.; Del-Corso, A. Dehydrogenase/reductase activity of human carbonyl reductase 1 with NADP(H) acting as a prosthetic group (2020), Biochem. Biophys. Res. Commun., 522, 259-263 .
[Luo 2019] Luo, W.; Du, H.; Bonku, E.; Hou, Y.; Li, L.; Wang, X.; Yang, Z. An alkali-tolerant carbonyl reductase from Bacillus subtilis by gene mining identification and application (2019), Catal. Lett., 149, 2973-2983 .
[Qin 2019] Qin, Y.; Ruan, T.; Hou, H.; Hou, Y.; Yang, Z.; Quan, C. A novel thermal stable carbonyl reductase from Bacillus cereus by gene mining as biocatalyst for beta-carbonyl ester asymmetric reduction reaction (2019), Catal. Lett., 149, 610-618 .
[Karanam 2019] Karanam, V.; Chaudhury, D.; Chadha, A. Understanding (R) specific carbonyl reductase from candida parapsilosis ATCC 7330 [CpCR] Substrate scope, kinetic studies and the role of zinc (2019), Catalysts, 9, 702 .
[Moschini 2017] Moschini, R.; Rotondo, R.; Renzone, G.; Balestri, F.; Cappiello, M.; Scaloni, A.; Mura, U.; Del-Corso, A. Kinetic features of carbonyl reductase 1 acting on glutathionylated aldehydes (2017), Chem. Biol. Interact., 276, 127-132 .
[Ramsden 2018] Ramsden, D.; Smith, D.; Arenas, R.; Frederick, K.; Cerny, M.A. Identification and characterization of a selective human carbonyl reductase 1 substrate (2018), Drug Metab. Dispos., 46, 1434-1440 .
[Honda 2019] Honda, K.; Ono, T.; Okano, K.; Miyake, R.; Dekishima, Y.; Kawabata, H. Expression of engineered carbonyl reductase from Ogataea minuta in Rhodococcus opacus and its application to whole-cell bioconversion in anhydrous solvents (2019), J. Biosci. Bioeng., 127, 145-149 .
[Aggarwal 2018] Aggarwal, N.; Ananthathamula, R.; Karanam, V.; Doble, M.; Chadha, A. Understanding substrate specificity and enantioselectivity of carbonyl reductase from Candida parapsilosis ATCC 7330 (CpCR) Experimental and modeling studies (2018), Mol. Catal., 460, 40-45 .
[Sudhakara 2017] Sudhakara, S.; Chadha, A. A carbonyl reductase from Candida parapsilosis ATCC 7330 substrate selectivity and enantiospecificity (2017), Org. Biomol. Chem., 15, 4165-4171 .
[Hu 2020] Hu, D.; Wen, Z.; Li, C.; Hu, B.; Zhang, T.; Li, J.; Wu, M. Characterization of a robust glucose 1-dehydrogenase, SyGDH, and its application in NADPH regeneration for the asymmetric reduction of haloketone by a carbonyl reductase in organic solvent/buffer system (2020), Process Biochem., 89, 55-62 .
[Kandeel 2019] Kandeel, M.; Al-Taher, A.; Al-Nazawi, M.; Ohhashi, K. Substructural dynamics of the phase-I drug metabolizing enzyme, carbonyl reductase 1, in response to various substrate and inhibitor configurations (2019), Trop. J. Pharm. Res., 18, 1635-1641 .